An enzyme

[Reaction]
  acetyl-CoA + an N-hydroxyarylamine = CoA + an N-acetoxyarylamine

[Reactions in KEGG]
  Acetyl-CoA + Hydroxylaminobenzene <=> CoA + N-(Acetyloxy)benzenamine (R04024)
  Acetyl-CoA + N-Hydroxyarylamine <=> CoA + N-Acetoxyarylamine (R08386)

[Substrates]
  acetyl-CoA; N-hydroxyarylamine

[Products]
  CoA; N-acetoxyarylamine

The enzyme described above: N-hydroxyarylamine O-acetyltransferase
EC 2.3.1.118
Class: Transferases > Acyltransferases > Transferring groups other than aminoacyl groups
Systematic name: acetyl-CoA:N-hydroxyarylamine O-acetyltransferase
Also called: arylhydroxamate N,O-acetyltransferase; arylamine N-acetyltransferase; N-hydroxy-2-aminofluorene-O-acetyltransferase

[Comment]
  The enzyme from liver, but not that from bacteria, can also catalyse N-acetylation of arylamines and N,O-acetylation of arylhydroxamates.

[Orthologs]
  N-hydroxyarylamine O-acetyltransferase (nhoA, K00675): E. coli nhoA

[History]
  EC 2.3.1.118 created 1989

[References]
  Saito K et al. N-hydroxyarylamine O-acetyltransferase in hamster liver: identity with arylhydroxamic acid N,O-acetyltransferase and arylamine N-acetyltransferase. J Biochem (Tokyo) 99:1689-97 (1986) PMID:3745141
